# TLR4
Class: catalytic receptor
Family: Toll-like receptor family
Genes: human TLR4; mouse Tlr4; rat Tlr4

Ligands:
Approved drug: paclitaxel (agonist, non-selective; mouse; PMID 10644670)
CRX-555 (agonist, partial agonist; human; PMID 14570885)
GSK1795091 (agonist; pEC50 9.8; human; PMID 18835160)
LPS (agonist, non-selective; human; PMID 9851930)
defoslimod (agonist; mouse; PMID 17383632)
neoceptin-3 (agonist; human; PMID 26831104)
resatorvid (antagonist, selective; human; PMID 16373689)
paridiprubart (antibody, binding; pKd 9.9; human; PMID 27706798)